# UDP-Gal:alpha-D-GlcNAc-diphosphoundecaprenol alpha-1,3-galactosyltransferase
EC 2.4.1.343
Class: Transferases > Glycosyltransferases > Hexosyltransferases
Systematic name: UDP-alpha-D-galactose:N-acetyl-alpha-D-glucosaminyl-diphospho-ditrans,octacis-undecaprenol 3-alpha-galactosyltransferase (configuration-retaining)
Also called: wclR (gene name)

## Reaction
  UDP-alpha-D-galactose + N-acetyl-alpha-D-glucosaminyl-diphospho-ditrans,octacis-undecaprenol = UDP + alpha-D-Gal-(1->3)-alpha-D-GlcNAc-diphospho-ditrans,octacis-undecaprenol

## Reactions in KEGG
  UDP-alpha-D-galactose + N-Acetyl-D-glucosaminyldiphosphoundecaprenol <=> UDP + alpha-D-Gal-(1->3)-alpha-D-GlcNAc-diphospho-ditrans,octacis-undecaprenol (R11599)

## Substrates
  UDP-alpha-D-galactose; N-acetyl-alpha-D-glucosaminyl-diphospho-ditrans,octacis-undecaprenol

## Products
  UDP; alpha-D-Gal-(1->3)-alpha-D-GlcNAc-diphospho-ditrans,octacis-undecaprenol

## Comment
  The enzyme is involved in the the biosynthesis of the O-antigen repeating unit of Escherichia coli O3. Requires a divalent metal ion (Mn2+, Mg2+ or Fe2+). cf. EC 2.4.1.303, UDP-Gal:alpha-D-GlcNAc-diphosphoundecaprenol beta-1,3-galactosyltransferase.

## Orthologs
  O3-antigen biosynthesis alpha-1,3-galactosyltransferase (wclR, K24654)

## History
  EC 2.4.1.343 created 2017

## References
  Chen C et al. Biochemical characterization of the novel alpha-1, 3-galactosyltransferase WclR from Escherichia coli O3. Carbohydr Res 430:36-43 (2016) PMID:27196310
